ADP-L-glycero-beta-D-manno-heptose biosynthesis in Gluconacetobacter diazotrophicus (strain ATCC 49037 / DSM 5601 / CCUG 37298 / CIP 103539 / LMG 7603 / PAl5)

Class: Nucleotide-sugar biosynthesis

Sub-pathway: ADP-L-glycero-beta-D-manno-heptose from D-glycero-beta-D-manno-heptose 7-phosphate
Step 1 of 4: Bifunctional protein HldE, gene hldE (GDI1133), UniProt A9HDB1, EC 2.7.1.167, 2.7.7.70
  D-glycero-beta-D-manno-heptose 7-phosphate + ATP = D-glycero-beta-D-manno-heptose 1,7-bisphosphate + ADP + H(+) [RHEA:27473]
  D-glycero-beta-D-manno-heptose 1-phosphate + ATP + H(+) = ADP-D-glycero-beta-D-manno-heptose + diphosphate [RHEA:27465]
  Evidence for the pathway: by sequence model
Step 3 of 4: Bifunctional protein HldE, gene hldE (GDI1133), UniProt A9HDB1, EC 2.7.1.167, 2.7.7.70
  D-glycero-beta-D-manno-heptose 7-phosphate + ATP = D-glycero-beta-D-manno-heptose 1,7-bisphosphate + ADP + H(+) [RHEA:27473]
  D-glycero-beta-D-manno-heptose 1-phosphate + ATP + H(+) = ADP-D-glycero-beta-D-manno-heptose + diphosphate [RHEA:27465]
  Function: Catalyzes the phosphorylation of D-glycero-D-manno-heptose 7-phosphate at the C-1 position to selectively form D-glycero-beta-D-manno-heptose-1,7-bisphosphate.
  Function: Catalyzes the ADP transfer from ATP to D-glycero-beta-D-manno-heptose 1-phosphate, yielding ADP-D-glycero-beta-D-manno-heptose.
  Evidence for the pathway: by sequence model
